MNXR135200: rll_609

Reaction: Menaquinol (MNXM736186) = menaquinone-2 (MNXM89812)
Not balanced or not checked.
Compounds:
- Menaquinol (MNXM736186; sabiorkM:8175), C21H26O2, charge 0, SMILES CC(C)=CCC/C(C)=C/CC1=C(O)C2=CC=CC=C2C(O)=C1C
- menaquinone-2 (MNXM89812; metacycM:CPD-9730), C21H24O2, charge 0, SMILES CC(C)=CCC/C(C)=C/CC1=C(C)C(=O)C2=C(C=CC=C2)C1=O
EC numbers: 1.6.5.-

The same reaction in each source database:
- ModelSEED rxn06287 (rll_609): 2 H+ + mql7 = Menaquinol
